Curated lipid reactions of one Homo sapiens enzyme (SwissLipids):

- 1-hexadecanoyl-2-(9Z-octadecenoyl)-sn-glycero-3-phosphocholine + H2O => (9Z)-octadecenoate + H+ + 1-hexadecanoyl-sn-glycero-3-phosphocholine [RHEA:38780]
- 1-hexadecanoyl-2-(9Z-octadecenoyl)-sn-glycero-3-phosphoethanolamine + H2O => 1-hexadecanoyl-sn-glycero-3-phosphoethanolamine + H+ + (9Z)-octadecenoate [RHEA:40912]
- H2O + 1-hexadecanoyl-2-(9Z,12Z-octadecadienoyl)-sn-glycero-3-phosphoethanolamine => 1-hexadecanoyl-sn-glycero-3-phosphoethanolamine + (9Z,12Z)-octadecadienoate + H+ [RHEA:40816]
- 1-hexadecanoyl-2-(4Z,7Z,10Z,13Z,16Z,19Z-docosahexaenoyl)-sn-glycero-3-phosphocholine + H2O => H+ + 1-hexadecanoyl-sn-glycero-3-phosphocholine + (4Z,7Z,10Z,13Z,16Z,19Z)-docosahexaenoate [RHEA:41232]
- 1,2-dihexadecanoyl-sn-glycero-3-phosphocholine + H2O => 1-hexadecanoyl-sn-glycero-3-phosphocholine + hexadecanoate + H+ [RHEA:41224]
- 1-hexadecanoyl-2-(5Z,8Z,11Z,14Z-eicosatetraenoyl)-sn-glycero-3-phosphoethanolamine + H2O => H+ + (5Z,8Z,11Z,14Z)-eicosatetraenoate + 1-hexadecanoyl-sn-glycero-3-phosphoethanolamine [RHEA:40432]
- H2O + 1,2-dihexadecanoyl-sn-glycero-3-phospho-glycerol => hexadecanoate + H+ + 1-hexadecanoyl-sn-glycero-3-phospho-glycerol [RHEA:45473]
- H2O + 1-hexadecanoyl-2-(9Z,12Z-octadecadienoyl)-sn-glycero-3-phosphocholine => H+ + (9Z,12Z)-octadecadienoate + 1-hexadecanoyl-sn-glycero-3-phosphocholine [RHEA:40812]
- 1-hexadecanoyl-2-(9Z-octadecenoyl)-sn-glycero-3-phospho-(1'-sn-glycerol) + H2O => H+ + (9Z)-octadecenoate + 1-hexadecanoyl-sn-glycero-3-phospho-(1'-sn-glycerol) [RHEA:40920]

The entry described above is PLA2G2E (Group IIE secretory phospholipase A2, Q9NZK7), Homo sapiens.